# Dual specificity mitogen-activated protein kinase kinase 1 (MAP2K1) with phosphate (Dual specificity mitogen-activated protein kinase kinase 1, MAP2K1, UniProt Q02750)

Organism: Homo sapiens
Cofactors: Phosphate
EC: 2.7.12.2

## Reactions it takes part in
Dual specificity mitogen-activated protein kinase kinase 1 + CDK5-CDK5R1 complex + Phosphate => Dual specificity mitogen-activated protein kinase kinase 1 (MAP2K1) with phosphate

## Function
Dual specificity protein kinase which acts as an essential component of the MAP kinase signal transduction pathway. Binding of extracellular ligands such as growth factors, cytokines and hormones to their cell-surface receptors activates RAS and this initiates RAF1 activation. RAF1 then further activates the dual-specificity protein kinases MAP2K1/MEK1 and MAP2K2/MEK2. Both MAP2K1/MEK1 and MAP2K2/MEK2 function specifically in the MAPK/ERK cascade, and catalyze the concomitant phosphorylation of a threonine and a tyrosine residue in a Thr-Glu-Tyr sequence located in the extracellular signal-regulated kinases MAPK3/ERK1 and MAPK1/ERK2, leading to their activation and further transduction of the signal within the MAPK/ERK cascade. Depending on the cellular context, this pathway mediates diverse biological functions such as cell growth, adhesion, survival and differentiation, predominantly through the regulation of transcription, metabolism and cytoskeletal rearrangements. One target of the MAPK/ERK cascade is peroxisome proliferator-activated receptor gamma (PPARG), a nuclear receptor that promotes differentiation and apoptosis. MAP2K1/MEK1 has been shown to export PPARG from the nucleus. The MAPK/ERK cascade is also involved in the regulation of endosomal dynamics, including lysosome processing and endosome cycling through the perinuclear recycling compartment (PNRC), as well as in the fragmentation of the Golgi apparatus during mitosis.